Pigu, phosphatidylinositol glycan anchor biosynthesis, class U (Rattus norvegicus)
============================================================

Lipid-related gene in the LIPID MAPS Proteome Database (LMP013413). Gene ID 353304. UniProt Q8CHJ1.

Synonyms: sakura; Cdc91l1;
Alternate names: phosphatidylinositol glycan anchor biosynthesis class U protein; protein CDC91-like 1; GPI transamidase component PIG-U; CDC91 cell division cycle 91-like 1; cell division cycle protein 91-like 1; liver regeneration-related protein LRRGT00059;
Map Location: 3q42
Summary: subunit of GPI transamidase that attaches GPI-anchors to proteins [RGD, Feb 2006]
Function: Component of the GPI transamidase complex. May be involved in the recognition of either the GPI attachment signal or the lipid portion of GPI
Pathway: Glycolipid biosynthesis; glycosylphosphatidylinositol- anchor biosynthesis.
Similarity: Belongs to the PIGU family
Subcellular Location: Endoplasmic reticulum membrane {ECO:0000305}; Multi-pass membrane protein .
Subunit: Forms a complex with PIGK/GPI8, PIGS, PIGT and GPAA1/GAA1
KEGG pathways: Glycosylphosphatidylinositol(GPI)-anchor biosynthesis; Metabolic pathways
GO process: GPI anchor biosynthetic process (IEA)
GO component: GPI-anchor transamidase complex (ISS)
Domains: GPI transamidase subunit PIG-U